Organism: Escherichia coli K-12
EC: 2.8.1.2

## Function
Involved in thiosulfate sulfurtransferase activity. Transfers a sulfur ion to cyanide or to other thiol compounds. Also has weak rhodanese activity (130-fold lower). Its participation in detoxification of cyanide may be small. May be involved in the enhancement of serine sensitivity.

## Reactions catalysed
3-Mercaptopyruvic acid => Pyruvic acid + Hydrogen sulfide

Enzyme or complex: hydrogen sulfide synthesis (3-mercaptopyruvate sulfurtransferase, sseA, UniProt P31142)